Relations of Homo sapiens FZD6 in PhosphoSitePlus, through Pathway Commons

FZD6 has its phosphorylation controlled by CSNK1E [PMID 30309985]; GRK2 [PMID 30309985]; GRK5 [PMID 30309985].